Organism: Nitratiruptor sp. (strain SB155-2)

Sub-pathway: L-arginine from L-ornithine and carbamoyl phosphate
Step 1 of 3: Ornithine carbamoyltransferase, gene argF (NIS_0361), UniProt A6Q1W6, EC 2.1.3.3
  carbamoyl phosphate + L-ornithine = L-citrulline + phosphate + H(+) [RHEA:19513]
  Location: Cytoplasm
  Function: Reversibly catalyzes the transfer of the carbamoyl group from carbamoyl phosphate (CP) to the N(epsilon) atom of ornithine (ORN) to produce L-citrulline.
  Evidence for the pathway: by sequence model
Step 2 of 3: Argininosuccinate synthase, gene argG (NIS_0998), UniProt A6Q3P9, EC 6.3.4.5
  L-citrulline + L-aspartate + ATP = 2-(N(omega)-L-arginino)succinate + AMP + diphosphate + H(+) [RHEA:10932]
  Location: Cytoplasm
  Evidence for the pathway: by sequence model
Step 3 of 3: Argininosuccinate lyase, gene argH (NIS_0657), UniProt A6Q2R2, EC 4.3.2.1
  2-(N(omega)-L-arginino)succinate = fumarate + L-arginine [RHEA:24020]
  Location: Cytoplasm
  Evidence for the pathway: by sequence model

Sub-pathway: N(2)-acetyl-L-ornithine from L-glutamate
Step 2 of 4: Acetylglutamate kinase, gene argB (NIS_1042), UniProt A6Q3U3, EC 2.7.2.8
  N-acetyl-L-glutamate + ATP = N-acetyl-L-glutamyl 5-phosphate + ADP [RHEA:14629]
  Location: Cytoplasm
  Function: Catalyzes the ATP-dependent phosphorylation of N-acetyl-L-glutamate.
  Evidence for the pathway: by sequence model

Pathway: L-arginine biosynthesis (amino-acid biosynthesis) in Nitratiruptor sp. (strain SB155-2).
